Organism: Homo sapiens

Regulation collected from pathway and interaction resources:
HNF4A (Hepatocyte nuclear factor 4-alpha) acts on [this gene product] [SPIKE; PMID 11535594, 15933209]
Signalling regulators without a cited paper, each activates [this gene product]: PPARA, RXRA, RXRB, RXRG [Wang]
HNF4A (Hepatocyte nuclear factor 4-alpha) induces transcription of [this gene product] [DoRothEA-A, ExTRI, IntAct, NTNU.Curated, ORegAnno, PAZAR, DoRothEA confidence A; PMID 11535594, 12069850, 15322103, 15539409, 15550563, 15933209, 16264197]
NR0B2 (Nuclear receptor subfamily 0 group B member 2) represses transcription of [this gene product] [ExTRI, NTNU.Curated, TRRUST; PMID 11535594, 12525500, 15581596, 18323469, 21566081]
RORA (Nuclear receptor ROR-alpha) induces transcription of [this gene product] [ExTRI, NTNU.Curated; PMID 24226095]
SREBF2 (Sterol regulatory element-binding protein 2) represses transcription of [this gene product] [TFactS; PMID 11741989]

Intercellular roles and location: intracellular, receptor, transmembrane, transmembrane predicted

Target: CYP8B1
Identifier: Q9UNU6
Protein name: 7-alpha-hydroxycholest-4-en-3-one 12-alpha-hydroxylase